Automatic matches of the figure's words to Homo sapiens gene names (unchecked): ACACB, ACACA, SLC31A1, SH2B2, TAOK2, FHL1, KLK15, REG3A, PMAIP1

Caption: A hypothetical model of regulatory links between S− and ethylene sensing and signaling. Only the selected metabolites, enzymes and other players are presented. The black arrow represents one-step or multiple-step signaling or metabolic pathway progress. Colored arrows (gray, red, blue, green, orange) represent regulatory mechanisms reported in the published studies. At the current stage, most of these mechanisms are obscurely documented and need further research. Additionally, the S status sensor is elusive.
Paper: Links Between Ethylene and Sulfur Nutrition—A Regulatory Interplay or Just Metabolite Association?. Anna Wawrzynska, et al. Front Plant Sci. 2015;6:1053. PMC4664752, Figure 2
Pathway figure: A hypothetical model of regulatory links between S− and ethylene sensing and signaling
